MNXR185674: reaction in the MetaNetX namespace

Reaction: acetyl-CoA (MNXM1104266) + (Z)-octadec-11-enol (MNXM31945) = (Z)-octadec-11-enyl acetate (MNXM31946) + CoA (MNXM727276)
Mass and charge balanced.
Compounds:
- acetyl-CoA (MNXM1104266; chebi:57288), C23H34N7O17P3S, charge -4, SMILES CC(=O)SCCNC(=O)CCNC(=O)[C@H](O)C(C)(C)COP(=O)([O-])OP(=O)([O-])OC[C@H]1O[C@@H](N2C=NC3=C2N=CN=C3N)[C@H](O)[C@@H]1OP(=O)([O-])[O-]
- (Z)-octadec-11-enol (MNXM31945; chebi:50405), C18H36O, charge 0, SMILES CCCCCC/C=C\CCCCCCCCCCO
- (Z)-octadec-11-enyl acetate (MNXM31946; chebi:46274), C20H38O2, charge 0, SMILES CCCCCC/C=C\CCCCCCCCCCOC(C)=O
- CoA (MNXM727276; chebi:57287), C21H32N7O16P3S, charge -4, SMILES CC(C)(COP(=O)([O-])OP(=O)([O-])OC[C@H]1O[C@@H](N2C=NC3=C2N=CN=C3N)[C@H](O)[C@@H]1OP(=O)([O-])[O-])[C@@H](O)C(=O)NCCC(=O)NCCS
EC numbers: 2.3.1

The same reaction in each source database:
- MetaCyc RXN-19417: acetyl-CoA + cis-vaccenyl alcohol => cis-vaccenyl acetate + coenzyme A
- ModelSEED rxn44345: Acetyl-CoA + (11Z)-octadec-11-en-1-ol = CoA + acetyl (11Z)-octadec-11-enoate
